TRM2 (SGD:S000001764)
GO-CAM causal activity model. Organism: Saccharomyces cerevisiae S288C.

Annotated activities:
- TRM2 has double-stranded DNA 5'-3' DNA exonuclease activity [direct assay: PMID 17205207]
- TRM2 acts in tRNA modification [direct assay: PMID 10864043]
- TRM2 has single-stranded DNA endonuclease activity [direct assay: PMID 17205207]
- TRM2 has tRNA (uracil(54)-C5)-methyltransferase activity, S-adenosyl methionine-dependent [mutant phenotype: PMID 10864043]
Other statements:
- TRM2 has no recorded location [no data found: GO_REF:0000015]
- tRNA (uracil(54)-C5)-methyltransferase activity, S-adenosyl methionine-dependent